beta-D-Gal-(1->4)-[alpha-L-Fuc-(1->3)]-beta-D-GlcNAc-(1->3)-beta-D-Gal-(1->4)-beta-D-GlcNAc-(1->3)-beta-D-Gal-(1->4)-beta-D-Glc-(1<->1')-Cer (Homo sapiens): relations recorded in Recon X
The pairs below are inferred automatically from reactions and complexes. Any citations are for those, not for the pair itself.

beta-D-Gal-(1->4)-[alpha-L-Fuc-(1->3)]-beta-D-GlcNAc-(1->3)-beta-D-Gal-(1->4)-beta-D-GlcNAc-(1->3)-beta-D-Gal-(1->4)-beta-D-Glc-(1<->1')-Cer is produced from GDP-L-fucose(2-) [PMID 10386598]; poly(N-acetyllactosamine) [PMID 10386598].
beta-D-Gal-(1->4)-[alpha-L-Fuc-(1->3)]-beta-D-GlcNAc-(1->3)-beta-D-Gal-(1->4)-beta-D-GlcNAc-(1->3)-beta-D-Gal-(1->4)-beta-D-Glc-(1<->1')-Cer reacts with GDP-L-fucose(2-) [PMID 10386598].